Candidate Homo sapiens genes, from OCR of the figure and alias matching: MYD88, TBK1, IRF3, IRF7

Caption: Schematic representation of signaling pathways and functions of Toll-like receptors (TLRs). TLRs 2 and 6 use the adaptor protein MyD88 and activate the transcription factor NF-κB, which induces inflammatory gene expression. TLR3 uses the adaptor protein TRIF, which activates the IRF3 transcription factor and NF-κB. TLR4 uses both MyD88 and TRIF, leading to activation of NF-κB and IRF3 pathways, respectively. TLRs 7, 8, and 9 in the endosome use MyD88, leading to activation of both NF-κB and IRF7, promoting expression of genes whose products mediate inflammation and antiviral defense. DNA viruses are sensed in the cytosol by the presence of the DNA sensors, the cGAS-STING pathway, resulting in the activation of NF-κB and IRFs. RIG-I-like receptors (RLRs), recognize microbial nucleic acids and initiate the MAVs-STING pathways. The pathway targeted by feline coronavirus/feline peritonis virus (FeCoV/FIPV) and feline herpesvirus-1 (FeHV-1) are highlighted using and , respectively. FeCoV infection induced higher gene expression level of TLRs 2, 4, 8 and 9, but not TLRs 3 and 7, suggesting either lack of an appropriate trigger, or virus inhibition of TLR trascripion. The synthesis of accessory proteins 7a and 3 by FeCoV are probably involved in the inhibition of type I IFN synthesis. The FIPV nsp5 produced an inhibition of IRF3 phosphorylation and suppression of type I IFN production. FeHV-1 infection induced an upregulation of TRL9 expression and a downregulation of TLR3. The FeHV-1 US3 protein competitively binds to IRF binding domain hindering dimerization of IRF3. TIR, Toll IL-1 receptor; TLR, Toll-like receptors; MyD88, Myeloid differentiation primary response 88; TRIF, TIR-domain-containing adapter-inducing interferon-β; NF-κB, Nuclear Factor kappa B; IRFs, Interferon Regulatory Factors; IFN, Interferon; IKK, Inhibitor-KbKinase; TBK1, TANK Binding Kinase 1; cGAMP, Cyclic guanosine monophosphate-adenosine monophosphate; STING, Stimulator of Interferon Genes; RLRs, RIG-I-like receptors; MAVs, Mitochondrial antiviral-signaling protein; nsp, nonstructural protein.
Paper: Feline Coronavirus and Alpha-Herpesvirus Infections: Innate Immune Response and Immune Escape Mechanisms. Paolo Capozza, et al. Animals (Basel). 2021 Dec;11(12):3548. PMC8698202, F1
Pathway figure: Feline Coronavirus and Alpha-Herpesvirus Infections: Innate Immune Response and Immune Escape Mechanisms
